N-acetyl-2-arylethylamine (Homo sapiens): relations recorded in HumanCyc
These relations were computed from reaction records, so a cited paper may support only one of the underlying steps.

N-acetyl-2-arylethylamine is produced from 2-arylethylamine; acetyl-CoA(4-).